Reaction: prostaglandin H3 (MNXM739958) = prostaglandin E3 (MNXM740257)
Mass and charge balanced.
Compounds:
- prostaglandin H3 (MNXM739958; chebi:133134), C20H29O5, charge -1, SMILES CC/C=C\C[C@H](O)/C=C/[C@@H]1[C@@H](C/C=C\CCCC(=O)[O-])[C@@H]2C[C@H]1OO2
- prostaglandin E3 (MNXM740257; chebi:133132), C20H29O5, charge -1, SMILES CC/C=C\C[C@H](O)/C=C/[C@H]1[C@H](O)CC(=O)[C@@H]1C/C=C\CCCC(=O)[O-]

The same reaction in each source database:
- MetaCyc: prostaglandin H3 => prostaglandin E3
- Rhea: prostaglandin H3 = prostaglandin E3

Names: prostaglandin-E synthase
EC numbers: 5.3.99.3 (prostaglandin-E synthase)
Source identifiers: MetaCyc RXN-23486, Rhea 50452
MetaNetX MNXR169506
